EC 3.2.1.23: beta-galactosidase (BRENDA) (part 11 of 15)
Reaction: beta-D-galactopyranosyl-(1-4)-beta-D-galactopyranosyl-(1-6)-beta-D-galactopyranosyl-(1-3)-beta-D-galactopyranose + 3 H2O = 4 beta-D-galactopyranose

Park, A.R.; Oh, D.K. Galacto-oligosaccharide production using microbial beta-galactosidase: current state and perspectives (2010), Appl. Microbiol. Biotechnol., 85, 1279-1286.
Organisms: Alicyclobacillus acidocaldarius, Arthrobacter psychrolactophilus, Aspergillus aculeatus, Aspergillus oryzae, Bifidobacterium adolescentis, Bifidobacterium bifidum, Bifidobacterium longum subsp. infantis, Caldicellulosiruptor saccharolyticus, Geobacillus stearothermophilus, Hamamotoa singularis, Kluyveromyces lactis, Kluyveromyces marxianus, Lactobacillus acidophilus, Limosilactobacillus reuteri, Niallia circulans, Pantoea agglomerans, Papiliotrema laurentii, Priestia megaterium, Saccharolobus solfataricus, Saccharopolyspora rectivirgula, Sterigmatomyces elviae, Streptococcus pneumoniae, Thermotoga maritima, Thermus aquaticus, Thermus sp.
Names used: beta-D-galactoside galactohydrolase [Thermus aquaticus, Geobacillus stearothermophilus, Priestia megaterium, Streptococcus pneumoniae, Pantoea agglomerans, Niallia circulans, Bifidobacterium bifidum, Kluyveromyces marxianus, Bifidobacterium adolescentis, Saccharolobus solfataricus, Aspergillus oryzae, Thermus sp., Papiliotrema laurentii, Lactobacillus acidophilus, Caldicellulosiruptor saccharolyticus, Thermotoga maritima, Limosilactobacillus reuteri, Bifidobacterium longum subsp. infantis, Kluyveromyces lactis, Aspergillus aculeatus, Alicyclobacillus acidocaldarius, Hamamotoa singularis, Saccharopolyspora rectivirgula, Sterigmatomyces elviae, Arthrobacter psychrolactophilus]; lactase [Thermus aquaticus, Geobacillus stearothermophilus, Priestia megaterium, Streptococcus pneumoniae, Pantoea agglomerans, Niallia circulans, Bifidobacterium bifidum, Kluyveromyces marxianus, Bifidobacterium adolescentis, Saccharolobus solfataricus, Aspergillus oryzae, Thermus sp., Papiliotrema laurentii, Lactobacillus acidophilus, Caldicellulosiruptor saccharolyticus, Thermotoga maritima, Limosilactobacillus reuteri, Bifidobacterium longum subsp. infantis, Kluyveromyces lactis, Aspergillus aculeatus, Alicyclobacillus acidocaldarius, Hamamotoa singularis, Saccharopolyspora rectivirgula, Sterigmatomyces elviae, Arthrobacter psychrolactophilus]

Park, A.R.; Oh, D.K. Effects of galactose and glucose on the hydrolysis reaction of a thermostable beta-galactosidase from Caldicellulosiruptor saccharolyticus (2010), Appl. Microbiol. Biotechnol., 85, 1427-1435.
Organisms: Caldicellulosiruptor saccharolyticus
Protein: strain DSM 8903
Substrates and products: 2-nitrophenyl beta-D-galactopyranoside + H2O -> 2-nitrophenol + beta-D-galactose; 4-nitrophenyl beta-D-galactopyranoside + H2O -> 4-nitrophenol + beta-D-galactose; lactose + H2O -> D-galactose + D-glucose; the enzyme does no show activity for 4-nitrophenyl beta-D-glucopyranoside, 2-nitrophenyl beta-D-glucopyranoside, 4-nitrophenyl beta D-mannopyranoside, 4-nitrophenyl beta-D-xylopyranoside, 4-nitrophenyl alpha-L-arabinopyranoside, or cellobiose
Inhibitors (-): D-galactose (uncompetitive inhibition, 26% residual activity at 50 g/l, when adding D-galactose (200 g/l) only 14% of the lactose s hydrolyzed after 180 min); D-glucose (82% residual activity at 400 g/l); addition of D-glucose (400 g/l) does not affect lactose hydrolysis
Ki: 12 mM for D-galactose (at pH 6.0 and 80°C); 1170 mM for D-glucose (at pH 6.0 and 80°C)
KM: 0.11 mM for 4-nitrophenyl beta-D-galactopyranoside (at pH 6.0 and 80°C); 1.21 mM for 2-nitrophenyl beta-D-galactopyranoside (at pH 6.0 and 80°C); 30 mM for lactose (at pH 6.0 and 80°C)
kcat: 32 s-1 for 4-nitrophenyl beta-D-galactopyranoside (at pH 6.0 and 80°C); 42 s-1 for lactose (at pH 6.0 and 80°C); 149 s-1 for 2-nitrophenyl beta-D-galactopyranoside (at pH 6.0 and 80°C)
kcat/KM: 1.4 mM-1 s-1 for lactose (at pH 6.0 and 80°C); 123 mM-1 s-1 for 2-nitrophenyl beta-D-galactopyranoside (at pH 6.0 and 80°C); 296 mM-1 s-1 for 4-nitrophenyl beta-D-galactopyranoside (at pH 6.0 and 80°C)
Specific activity: 21.7 µmol/min/mg (crude extract, at pH 6.0 and 80°C); 212 µmol/min/mg (after 9.8fold purification, at pH 6.0 and 80°C)
Subunits: homotrimer (3 * 79711, calculated from amino acid sequence); homotrimer (3 * 80000, SDS-PAGE)
Molecular weight: 79711 Da (3 * 79711, calculated from amino acid sequence); 80000 Da (3 * 80000, SDS-PAGE); 240000 Da (gel filtration)
pH optimum: 6
pH range: 5-7 (at pH 5.0 and 7.0 the activity is approximately 60% of the maximum)
Temperature optimum: 80 °C
Temperature range: 65-85 °C (at 65°C and 85°C the activity is approximately 60% of the maximum)
Thermal stability: 65-75 °C (the half-lives of the enzyme at 65°C, 70°C, 75°C, and 80°C are 128, 48, 17, and 2 h respectively)
Cloning: expressed in Escherichia coli ER2566 cells
Purification: His-Trap column chromatography

O'Connell, S.; Walsh, G. A novel acid-stable, acid-active beta-galactosidase potentially suited to the alleviation of lactose intolerance (2010), Appl. Microbiol. Biotechnol., 86, 517-524.
Organisms: Aspergillus niger
Protein: lacA (P29853) (strain DSM 22593)
Substrates and products: 2-nitrophenyl beta-D-galactopyranoside + H2O -> 2-nitrophenol + beta-D-galactopyranose (6% activity compared to 4-nitrophenyl alpha-D-galactopyranoside); 4-nitrophenyl alpha-D-galactopyranoside + H2O -> 4-nitrophenol + alpha-D-galactopyranose (100% activity); 4-nitrophenyl alpha-L-arabinopyranoside + H2O -> 4-nitrophenol + alpha-L-arabinopyranose (42% activity compared to 4-nitrophenyl alpha-D-galactopyranoside); 4-nitrophenyl beta-D-fucopyranoside + H2O -> 4-nitrophenol + beta-D-fucopyranose (3% activity compared to 4-nitrophenyl alpha-D-galactopyranoside); 4-nitrophenyl beta-D-galactopyranoside + H2O -> 4-nitrophenol + beta-D-galactopyranose (81% activity compared to 4-nitrophenyl alpha-D-galactopyranoside); 5-bromo-4-chloro-3-indolyl-beta-D-galactopyranoside + H2O -> 5-bromo-4-chloroindol + beta-D-galactose; lactose + H2O -> D-galactose + D-glucose; no activity towards 4-nitrophenyl alpha-D-glucopyranoside and 4-nitrophenyl alpha-D-mannopyranoside
Specific activity: 1.3 µmol/min/mg (crude enzyme, in 200 mM potassium phosphate buffer, pH 6.8, for 15 min at 37°C); 69.3 µmol/min/mg (after 53.3fold purification, in 200 mM potassium phosphate buffer, pH 6.8, for 15 min at 37°C)
Localisation: extracellular
Post-translational modification: glycoprotein
Subunits: monomer (1 * 129000, glycosylated enzyme, SDS-PAGE)
Molecular weight: 123000 Da (glycosylated enzyme, gel filtration); 129000 Da (1 * 129000, glycosylated enzyme, SDS-PAGE)
pH optimum: 2-4
Temperature optimum: 65 °C
Temperature range: 50-75 °C
pI: 4.7 (glycosylated enzyme, isoelectric focusing)
pH stability: 4-8 (a sharp drop of activity occurs above pH 4.0, about 35% residual activity at pH 4.5-5.5, about 10% residual activity at pH 6.5, no activity is detected at pH 8.0 and above)
Thermal stability: 60-80 °C (a sharp drop of activity occurs above 60°C, no activity is detected at 80°C)
Stability: the purified enzyme retains 68% residual activity after in vitro exposure to simulated gastric conditions (pepsin at pH 2.0) for 2 h
Purification: DEAE-Sepharose column chromatography, Sephacryl S200 gel filtration, phenyl-agarose column chromatography, and PBE 94 chromatofocusing column chromatography
Names used: lactase; lactase phlorizin hydrolase; LPH

Bialkowska, A.M.; Cieslinski, H.; Nowakowska, K.M.; Kur, J.; Turkiewicz, M. A new beta-galactosidase with a low temperature optimum isolated from the antarctic Arthrobacter sp. 20B: gene cloning, purification and characterization (2009), Arch. Microbiol., 191, 825-835.
Organisms: Arthrobacter sp., Arthrobacter sp. 20B
Natural substrates and products: lactose + H2O -> D-galactose + D-glucose [Arthrobacter sp., Arthrobacter sp. 20B]
Substrates and products: 2-nitrophenyl beta-D-galactopyranoside + H2O -> 2-nitrophenol + beta-D-galactose (3times lower activity than for 4-nitrophenyl-beta-D-galactopyranoside) [Arthrobacter sp., Arthrobacter sp. 20B]; 4-nitrophenyl beta-D-galactopyranoside + H2O -> 4-nitrophenol + beta-D-galactose (preferred substrate, 3times higher activity than for 2-nitrophenyl-beta-D-galactopyranoside) [Arthrobacter sp., Arthrobacter sp. 20B]
Metals and ions: K+ (49% increase of activity at 5 mM) [Arthrobacter sp.]; Mn2+ (11% increase of activity at 5 mM) [Arthrobacter sp.]; the enzyme is not affected by Mg2+ [Arthrobacter sp.]; Na+ (53% increase of activity at 5 mM) [Arthrobacter sp.]
Activators (+): 2-mercaptoethanol (53% rise in activity in the presence of 10 mM 2-beta-mercaptoethanol) [Arthrobacter sp.]; dithiothreitol (25% rise in activity in the presence of 10 mM dithiothreitol) [Arthrobacter sp.]; the enzyme is not stimulated by glutathione [Arthrobacter sp.]
Inhibitors (-): 4-chloromercuribenzoic acid (complete inhibition at 10 mM) [Arthrobacter sp.]; Ca2+ (95% residual activity at 5 mM) [Arthrobacter sp.]; Cu2+ (complete inhibition at 5 mM) [Arthrobacter sp.]; Pb2+ (15% residual activity at 5 mM) [Arthrobacter sp.]; Zn2+ (50% residual activity at 5 mM) [Arthrobacter sp.]
IC50: 5 mM for Zn2+ (at 25°C) [Arthrobacter sp.]
Specific activity: 0.35 µmol/min/mg (cell extract, in 50 mM potassium phosphate buffer, pH 7.3, containing 100 mM NaCl and 100 mM beta-mercaptoethanol) [Arthrobacter sp.]; 2.6 µmol/min/mg (after 7fold purification, in 50 mM potassium phosphate buffer, pH 7.3, containing 100 mM NaCl and 100 mM beta-mercaptoethanol) [Arthrobacter sp.]
Subunits: homotetramer (4 * 113695, calculated from amino acid sequence) [Arthrobacter sp.]; homotetramer (4 * 116000, native and SDS-PAGE) [Arthrobacter sp.]
Molecular weight: 113695 Da (4 * 113695, calculated from amino acid sequence) [Arthrobacter sp.]; 116000 Da (4 * 116000, native and SDS-PAGE) [Arthrobacter sp.]
pH optimum: 6-8 [Arthrobacter sp.]
pH range: 5-9 [Arthrobacter sp.]
Temperature optimum: 25 °C [Arthrobacter sp.]
Temperature range: 45 °C (the enzyme displays 52-85% maximum activity at 0-20°C, about 50% activity is seen at 45°C) [Arthrobacter sp.]
pH stability: 5.5-8 (the enzyme remains stable from pH 5.5-8.0, about 40% relative activity at pH 4.0 and 10.0, about 70% relative activity at pH 5.0 and 9.0, less than 10% activity at pH 11.0) [Arthrobacter sp.]
Thermal stability: 35 °C (the enzyme remains stable from 0-35°C, above 35°C there is a constant drop of activity with about 60% relative activity at 40°C, 30% relative activity at 45°C, and no activity at 60-70°C) [Arthrobacter sp.]
Cloning: expressed in Escherichia coli TOP10F cells [Arthrobacter sp.]
Purification: DEAE-Sepharose column chromatography, PABTG-Sepharose column chromatography, and Sephacryl S-300 gel filtration [Arthrobacter sp.]
Names used: BgaS [Arthrobacter sp.]

Feng, Y.; Chang, X.; Wang, W.; Ma, R. Stabilities of immobilized beta-galactosidase of Aspergillus sp. AF for the optimal production of galactooligosaccharides from lactose (2010), Artif. Cells Blood Substit. Immobil. Biotechnol., 38, 43-51.
Organisms: Aspergillus sp., Aspergillus sp. AF
Substrates and products: 2-nitrophenyl beta-D-galactopyranoside + H2O -> 2-nitrophenol + beta-D-galactose [Aspergillus sp., Aspergillus sp. AF]; lactose + H2O -> D-galactose + D-glucose [Aspergillus sp., Aspergillus sp. AF]
pH optimum: 3-6 (the immobilized enzyme (on Ca-alginate gel beads) exhibits broad peak of optimum pH in the acid region between pH 3.0 and pH 6.0, having little difference of activity) [Aspergillus sp.]; 4-5 (free enzyme) [Aspergillus sp.]
Temperature optimum: 50 °C (free enzyme) [Aspergillus sp.]; 55 °C (immobilized enzyme (on Ca-alginate gel beads)) [Aspergillus sp.]
Temperature range: 40-60 °C (in the range of 40-60°C, the free and immobilized enzymes are very stable and possess activity of more than 80% of the original values) [Aspergillus sp.]
pH stability: 2.6-7 (at pH 2.6 free enzyme loses more than 30% activity after 24 h, while the immobilized enzyme (on Ca-alginate gel beads) retains almost the same activity, at pH 7.0 the free enzyme loses more than 90% activity after 24 h while the immobilized enzyme retains around 40% activity) [Aspergillus sp.]
Thermal stability: 40-60 °C (when the temperature is higher than 60°C for immobilized enzyme (on Ca-alginate gel beads) and above 50°C for free enzyme, an obvious loss of activity is observed, below 40°C the activity for both forms of enzymes decreases substantially) [Aspergillus sp.]
Stability: the immobilized enzyme (on Ca-alginate gel beads) loses about 80% of activity after the initial cycle in all cases, the activity decreases gradually in the ensuing cycles, and the residual activity is only around 15% after 3 cycles [Aspergillus sp.]
Storage: 4°C, free enzyme in phosphate buffer (0.05 M, pH 6.5), 30 days, about 90% loss of activity [Aspergillus sp.]; 4°C, immobilized enzyme (on Ca-alginate gel beads) in 0.045 M CaCl2 aqueous solution, 30 days, about 10% loss of activity [Aspergillus sp.]

Shaikh, F.A.; Randriantsoa, M.; Withers, S.G. Mechanistic analysis of the blood group antigen-cleaving endo-beta-galactosidase from Clostridium perfringens (2009), Biochemistry, 48, 8396-8404.
Organisms: Clostridium perfringens
Substrates and products: 2,4-dinitrophenyl 2-acetamido-2-deoxy-alpha-D-galactopyranosyl-(1-3)-[alpha-L-fucopyranosyl-(1-2)]-beta-D-galactopyranoside + H2O -> 2,4-dinitrophenol + 2-acetamido-2-deoxy-alpha-D-galactopyranosyl-(1-3)-[alpha-L-fucopyranosyl-(1-2)]-beta-D-galactopyranoside; Gal-alpha(1,3)-Gal-beta-2,4-dinitrophenyl + H2O -> ?
KM: 0.031 mM for 2,4-dinitrophenyl 2-acetamido-2-deoxy-alpha-D-galactopyranosyl-(1-3)-[alpha-L-fucopyranosyl-(1-2)]-beta-D-galactopyranoside (mutant enzyme E354A, in 20 mM sodium acetate buffer at pH 6.0, 37°C); 0.059 mM for 2,4-dinitrophenyl 2-acetamido-2-deoxy-alpha-D-galactopyranosyl-(1-3)-[alpha-L-fucopyranosyl-(1-2)]-beta-D-galactopyranoside (mutant enzyme E467A, in 20 mM sodium acetate buffer at pH 6.0, 37°C); 0.061 mM for 2,4-dinitrophenyl 2-acetamido-2-deoxy-alpha-D-galactopyranosyl-(1-3)-[alpha-L-fucopyranosyl-(1-2)]-beta-D-galactopyranoside (mutant enzyme D429A, in 20 mM sodium acetate buffer at pH 6.0, 37°C); 0.064 mM for 2,4-dinitrophenyl 2-acetamido-2-deoxy-alpha-D-galactopyranosyl-(1-3)-[alpha-L-fucopyranosyl-(1-2)]-beta-D-galactopyranoside (wild type enzyme, in 20 mM sodium acetate buffer at pH 6.0, 37°C)
kcat: 0.17 s-1 for 2,4-dinitrophenyl 2-acetamido-2-deoxy-alpha-D-galactopyranosyl-(1-3)-[alpha-L-fucopyranosyl-(1-2)]-beta-D-galactopyranoside (mutant enzyme E354A, in 20 mM sodium acetate buffer at pH 6.0, 37°C); 1.35 s-1 for 2,4-dinitrophenyl 2-acetamido-2-deoxy-alpha-D-galactopyranosyl-(1-3)-[alpha-L-fucopyranosyl-(1-2)]-beta-D-galactopyranoside (mutant enzyme D429A, in 20 mM sodium acetate buffer at pH 6.0, 37°C); 1.55 s-1 for 2,4-dinitrophenyl 2-acetamido-2-deoxy-alpha-D-galactopyranosyl-(1-3)-[alpha-L-fucopyranosyl-(1-2)]-beta-D-galactopyranoside (mutant enzyme E467A, in 20 mM sodium acetate buffer at pH 6.0, 37°C); 1.75 s-1 for 2,4-dinitrophenyl 2-acetamido-2-deoxy-alpha-D-galactopyranosyl-(1-3)-[alpha-L-fucopyranosyl-(1-2)]-beta-D-galactopyranoside (wild type enzyme, in 20 mM sodium acetate buffer at pH 6.0, 37°C)
kcat/KM: 5.33 mM-1 s-1 for 2,4-dinitrophenyl 2-acetamido-2-deoxy-alpha-D-galactopyranosyl-(1-3)-[alpha-L-fucopyranosyl-(1-2)]-beta-D-galactopyranoside (mutant enzyme E354A, in 20 mM sodium acetate buffer at pH 6.0, 37°C); 21.67 mM-1 s-1 for 2,4-dinitrophenyl 2-acetamido-2-deoxy-alpha-D-galactopyranosyl-(1-3)-[alpha-L-fucopyranosyl-(1-2)]-beta-D-galactopyranoside (mutant enzyme D429A, in 20 mM sodium acetate buffer at pH 6.0, 37°C); 26.67 mM-1 s-1 for 2,4-dinitrophenyl 2-acetamido-2-deoxy-alpha-D-galactopyranosyl-(1-3)-[alpha-L-fucopyranosyl-(1-2)]-beta-D-galactopyranoside (mutant enzyme E467A, in 20 mM sodium acetate buffer at pH 6.0, 37°C); 26.67 mM-1 s-1 for 2,4-dinitrophenyl 2-acetamido-2-deoxy-alpha-D-galactopyranosyl-(1-3)-[alpha-L-fucopyranosyl-(1-2)]-beta-D-galactopyranoside (wild type enzyme, in 20 mM sodium acetate buffer at pH 6.0, 37°C)
Variants: D429A (the mutant has wild type activity); D453A (inactive); E354A (the activity of the E354A mutant with nonactivated natural substrates is 1100fold lower than that of the wild type enzyme, while its activity is only 10fold lower when assayed with 2,4-dinitrophenyl 2-acetamido-2-deoxy-alpha-D-galactopyranosyl-(1-3)-[alpha-L-fucopyranosyl-(1-2)]-beta-D-galactopyranoside); E467A (the mutant has wild type activity); E506A (inactive)
Subunits: x * 88000, SDS-PAGE
Molecular weight: 88000 Da (x * 88000, SDS-PAGE); 88150 Da (subunit, calculated from amino acid sequence)
Cloning: expressed in Escherichia coli BL21(DE3) cells
Purification: HisTrap column chromatography and MonoQ column chromatography
Names used: EABase; endo-beta-galactosidase

Ibrahim, S.A.; Alazzeh, A.Y.; Awaisheh, S.S.; Song, D.; Shahbazi, A.; Abughazaleh, A.A. Enhancement of alpha- and beta-galactosidase Activity in Lactobacillus reuteri by different metal ions (2010), Biol. Trace Elem. Res., 136, 106-116.
Organisms: Limosilactobacillus reuteri
Protein: strains CF2-7F, DSM20016, MF14-C, MM2-3, MM7, and SD2112
Substrates and products: 2-nitrophenyl beta-D-galactopyranoside + H2O -> 2-nitrophenol + beta-D-galactose
Metals and ions: Mn2+ (0.0274% of Mn2+ ions lead to 18% enhancement of beta-galactosidase activity in strain CF2-7F); the addition of Mg2+ does not cause significant change in the activity of beta-galactosidase in all the tested strains except in MF14C
Inhibitors (-): Fe2+ (about 50% residual activity at 1 mM)

Cagnoni, A.J.; Uhrig, M.L.; Varela, O. Synthesis of pentopyranosyl-containing thiodisaccharides. Inhibitory activity against beta-glycosidases (2009), Bioorg. Med. Chem., 17, 6203-6212.
Organisms: Escherichia coli
Substrates and products: 2-nitrophenyl beta-D-galactopyranoside + H2O -> 2-nitrophenol + beta-D-galactose
Inhibitors (-): benzyl 3-deoxy-4-S-(beta-D-galactopyranosyl)-4-thio-beta-D-erythro-pentopyranoside (non-competitive inhibitor); benzyl 3-deoxy-4-S-(beta-D-galactopyranosyl)-4-thio-beta-D-threo-pentopyranoside (mixed-type inhibitor); not inhibited by 2-propyl 3-deoxy-4-S-(beta-D-xylopyranosyl)-4-thio-alpha-D-xylohexopyranoside and 2-propyl 3-deoxy-4-S-(beta-D-xylopyranosyl)-4-thio-alpha-D-lyxohexopyranoside
Ki: 0.032 mM for benzyl 3-deoxy-4-S-(beta-D-galactopyranosyl)-4-thio-beta-D-threo-pentopyranoside (in sodium phosphate buffer (100 mM, pH 7.3, MgCl2 1.2 mM, beta-mercaptoethanol 100 mM)); 0.8 mM for benzyl 3-deoxy-4-S-(beta-D-galactopyranosyl)-4-thio-beta-D-erythro-pentopyranoside (in sodium phosphate buffer (100 mM, pH 7.3, MgCl2 1.2 mM, beta-mercaptoethanol 100 mM))

Lu, L.; Xu, X.; Gu, G.; Jin, L.; Xiao, M.; Wang, F. Synthesis of novel galactose containing chemicals by beta-galactosidase from Enterobacter cloacae B5 (2010), Biores. Technol., 101, 6868-6872.
Organisms: Enterobacter cloacae, Enterobacter cloacae B5
Substrates and products: 2-nitrophenyl beta-D-galactopyranoside + D-mannitol -> beta-D-galactopyranosyl-(1-1)-D-mannitol + 2-nitrophenol [Enterobacter cloacae, Enterobacter cloacae B5]; 2-nitrophenyl beta-D-galactopyranoside + L-sorbose -> beta-D-galactopyranosyl-(1-1)-L-sorbose + 2-nitrophenol [Enterobacter cloacae, Enterobacter cloacae B5]; 2-nitrophenyl beta-D-galactopyranoside + salicin -> 2-(hydroxymethyl)phenyl beta-D-galactopyranosyl-(1->6)-beta-D-glucopyranoside + 2-nitrophenol [Enterobacter cloacae, Enterobacter cloacae B5]
Cloning: expressed in Escherichia coli BL21(DE3) cells [Enterobacter cloacae]

Hildebrandt, P.; Wanarska, M.; Kur, J. A new cold-adapted beta-D-galactosidase from the Antarctic Arthrobacter sp. 32c - gene cloning, overexpression, purification and properties (2009), BMC Microbiol., 9, 151.
Organisms: Arthrobacter sp.
Protein: C7ASJ5
Substrates and products: 2-nitrophenyl beta-D-galactopyranoside + H2O -> 2-nitrophenol + beta-D-galactopyranose (the enzyme displays 4times higher level of activity with 4-nitrophenyl beta-D-galactopyranoside than with 2-nitrophenyl beta-D-galactopyranoside); 2-nitrophenyl beta-D-glucopyranoside + H2O -> 2-nitrophenol + D-glucopyranose (0.5% of the activity with 2-nitrophenyl beta-D-galactopyranoside); 4-nitrophenyl beta-D-galactopyranoside + H2O -> 4-nitrophenol + beta-D-galactopyranose (the enzyme displays 4times higher level of activity with 4-nitrophenyl beta-D-galactopyranoside than with 2-nitrophenyl beta-D-galactopyranoside); 4-nitrophenyl beta-D-glucopyranoside + H2O -> 4-nitrophenol + D-glucopyranose (1.4% of the activity with 2-nitrophenyl beta-D-galactopyranoside); lactose + H2O -> D-galactose + D-glucose
Metals and ions: the activity is not considerably affected by Na+, K+, Mg2+, Co2+, and Ca2+ (5 mM)
Activators (+): ethanol (the relative enzyme activity is increasing up to 120% in the presence of 8% (v/v) ethanol at pH 5.5)
Inhibitors (-): Cu2+ (the enzyme activity is completely inhibited by 5 mM Cu2+); Fe2+ (25% residual activity at 5 mM Fe2+); Mn2+ (11% residual activity at 5 mM Mn2+); the activity of the beta-D-galactosidase is not considerably affected by ditiothreitol, beta-mercaptoethanol, and L-cysteine; Ni2+ (38% residual activity at 5 mM Ni2+); reduced glutathione (6% residual activity at 5 mM); Zn2+ (the enzyme activity is completely inhibited by 5 mM Zn2+)
KM: 2.62 mM for 2-nitrophenyl-beta-D-galactopyranoside (at 50°C); 3.15 mM for 2-nitrophenyl-beta-D-galactopyranoside (at 40°C); 3.46 mM for 2-nitrophenyl-beta-D-galactopyranoside (at 30°C); 4.86 mM for 2-nitrophenyl-beta-D-galactopyranoside (at 20°C); 5.11 mM for 2-nitrophenyl-beta-D-galactopyranoside (at 55°C); 5.75 mM for 2-nitrophenyl-beta-D-galactopyranoside (at 10°C); 39.73 mM for lactose (at 50°C); 44.31 mM for lactose (at 40°C); 53.67 mM for lactose (at 30°C); 67.82 mM for lactose (at 20°C); 77.54 mM for lactose (at 10°C)
kcat: 1.76 s-1 for lactose (at 10°C); 2.36 s-1 for lactose (at 20°C); 4.81 s-1 for lactose (at 30°C); 5.73 s-1 for lactose (at 40°C); 6.98 s-1 for lactose (at 50°C); 52.4 s-1 for 2-nitrophenyl-beta-D-galactopyranoside (at 10°C); 71.2 s-1 for 2-nitrophenyl-beta-D-galactopyranoside (at 55°C); 81 s-1 for 2-nitrophenyl-beta-D-galactopyranoside (at 20°C); 123.9 s-1 for 2-nitrophenyl-beta-D-galactopyranoside (at 30°C); 169.9 s-1 for 2-nitrophenyl-beta-D-galactopyranoside (at 40°C); 212.4 s-1 for 2-nitrophenyl-beta-D-galactopyranoside (at 50°C)
kcat/KM: 0.023 mM-1 s-1 for lactose (at 10°C); 0.035 mM-1 s-1 for lactose (at 20°C); 0.091 mM-1 s-1 for lactose (at 30°C); 0.129 mM-1 s-1 for lactose (at 40°C); 0.176 mM-1 s-1 for lactose (at 50°C); 9.12 mM-1 s-1 for 2-nitrophenyl-beta-D-galactopyranoside (at 10°C); 13.93 mM-1 s-1 for 2-nitrophenyl-beta-D-galactopyranoside (at 55°C); 16.67 mM-1 s-1 for 2-nitrophenyl-beta-D-galactopyranoside (at 20°C); 35.81 mM-1 s-1 for 2-nitrophenyl-beta-D-galactopyranoside (at 30°C); 53.92 mM-1 s-1 for 2-nitrophenyl-beta-D-galactopyranoside (at 40°C); 81.07 mM-1 s-1 for 2-nitrophenyl-beta-D-galactopyranoside (at 50°C)
Subunits: homotrimer (3 * 70000, SDS-PAGE)
Molecular weight: 70000 Da (3 * 70000, SDS-PAGE); 76140 Da (subunit, calculated from amino acid sequence); 195600 Da (gel filtration)
pH optimum: 6.5
pH range: 6.5-8.5 (over 90% of the maximum activity in the pH range of 6.5-8.5)
Temperature optimum: 50 °C
pI: 5.6 (calculated from amino acid sequence)
pH stability: 5.5-7.5 (over 50% of activity at pH 5.5-7.5 at 30°C)
Thermal stability: 25 °C (60% of the maximum activity of the enzyme is determined at 25°C and 15% of the maximum activity is detected at 0°C, the enzyme is active in the range of temperature 4-8°C)
Cloning: expressed in Escherichia coli TOP10F' cells and Pichia pastoris strain GS115
Purification: ammonium sulfate precipitation and p-aminobenzyl-1-thio-beta-D-galactopyranoside-agarose column chromatography

Iqbal, S.; Nguyen, T.H.; Nguyen, T.T.; Maischberger, T.; Haltrich, D. beta-Galactosidase from Lactobacillus plantarum WCFS1: biochemical characterization and formation of prebiotic galacto-oligosaccharides (2010), Carbohydr. Res., 345, 1408-1416.
Organisms: Lactiplantibacillus plantarum WCFS1
Substrates and products: 2-nitrophenyl beta-D-galactopyranoside + H2O -> 2-nitrophenol + beta-D-galactose (preferred substrate); lactose + H2O -> D-galactose + D-glucose (preferred substrate); the enzyme shows a strong preference for the formation of beta-(1-6) linkages in its transgalactosylation mode, while beta-(1-3)-linked products are formed to a lesser extent, comprising about 80% and 9%, respectively, of the newly formed glycosidic linkages in the oligosaccharide mixture at maximum galacto-oligosaccharides formation
Metals and ions: K+ (326% relative activity at 10 mM); Mg2+ (the enzyme needs MgCl2 for its stability retaining 73% and 85% of its activity after an incubation at 37°C for 5 h in the presence of 1 and 10 mM MgCl2, 414% relative activity at 10 mM); Mn2+ (341% relative activity at 10 mM); Na+ (165% relative activity at 10 mM)
Activators (+): 2-mercaptoethanol (the lower concentrations (1-10 mM) of 2-mercaptoethanol show a stimulating effect on activity); dithiothreitol (the lower concentrations (1-10 mM) of dithiothreitol show a stimulating effect on activity); Urea (the lower concentrations (1-10 mM) of urea show a stimulating effect on activity)
Inhibitors (-): beta-mercaptoethanol (100 mM of beta-mercaptoethanol shows an inhibitory effect on activity (91% residual activity)); dithiothreitol (100 mM of dithiothreitol shows an inhibitory effect on activity (84% residual activity)); EDTA (EDTA strongly inactivates the enzyme even at 1 mM (17% residual activity), 13% residual activity at 100 mM EDTA); Urea (100 mM of urea shows an inhibitory effect on activity (48% residual activity))
KM: 0.9 mM for 2-nitrophenyl beta-D-galactopyranoside (at pH 7.5 and 55°C); 29 mM for lactose (at pH 7.0 and 60°C)
kcat: 92 s-1 for 2-nitrophenyl beta-D-galactopyranoside (at pH 7.5 and 55°C); 98 s-1 for lactose (at pH 7.0 and 60°C)
kcat/KM: 3.3 mM-1 s-1 for lactose (at pH 7.0 and 60°C); 130 mM-1 s-1 for 2-nitrophenyl beta-D-galactopyranoside (at pH 7.5 and 55°C)
Subunits: heterodimer (1 * 72000 + 1 * 35000, SDS-PAGE); heterodimer (1 * 72180 + 1 * 35223, calculated from amino acid sequence)
Molecular weight: 35000 Da (1 * 72000 + 1 * 35000, SDS-PAGE); 35223 Da (1 * 72180 + 1 * 35223, calculated from amino acid sequence); 72000 Da (1 * 72000 + 1 * 35000, SDS-PAGE); 72180 Da (1 * 72180 + 1 * 35223, calculated from amino acid sequence); 107000 Da (gel filtration)
pH optimum: 7 (for hydrolysis of lactose); 7.5 (for hydrolysis of 2-nitrophenyl beta-D-galactopyranoside)
Temperature optimum: 55 °C (for hydrolysis of 2-nitrophenyl beta-D-galactopyranoside); 60 °C (for hydrolysis of lactose)
pH stability: 6.5-8
Purification: p-aminobenzyl 1-thio-beta-D-galactopyranoside column chromatography
Names used: beta-D-galactoside galactohydrolase

Crescimbeni, M.C.; Nolan, V.; Clop, P.D.; Marin, G.N.; Perillo, M.A. Activity modulation and reusability of beta-D-galactosidase confined in sol-gel derived porous silicate glass (2010), Colloids Surf. B Biointerfaces, 76, 387-396.
Organisms: Escherichia coli
Natural substrates and products: lactose + H2O -> D-galactose + D-glucose
Substrates and products: 2-nitrophenyl beta-D-galactopyranoside + H2O -> 2-nitrophenol + beta-D-galactose
Inhibitors (-): NaCl (the activity of both soluble beta-Gal and encapsulated beta-Gal decrease with salt addition. While in the case of soluble beta-Gal at 150 mM NaCl the reaction rate has decreased to half of the control value, in the case of encapsulated bet-Gal the same inhibition level is reached at 300 mM NaCl)
KM: 0.0836 mM for 2-nitrophenyl beta-D-galactopyranoside (enzyme encapsulated in a silica matrix); 0.122 mM for 2-nitrophenyl beta-D-galactopyranoside (soluble enzyme)
pH stability: 4-10 (the enzymatic activity of encapsulated beta-Gal remains constant after pre-incubation at pH 4-10. However, while at pH 2 the soluble enzyme is completely inactivated, encapsulated beta-Gal retains 40% of its maximum activity)
Thermal stability: 37-75 °C (soluble bet-Gal is completely inactivated when it is pre-incubated at 75°C, whereas encapsulated bet-Gal retains above 90% of its maximum activity, even after being reused, preincubation at 37°C does not affect the enzymatic activity)
Stability: about 40% of the initial enzymatic activity is recovered after beta-Gal encapsulation in the silica matrix
Names used: beta-D-galactosidase; beta-gal

Aureli, M.; Masilamani, A.P.; Illuzzi, G.; Loberto, N.; Scandroglio, F.; Prinetti, A.; Chigorno, V.; Sonnino, S. Activity of plasma membrane beta-galactosidase and beta-glucosidase (2009), FEBS Lett., 583, 2469-2473.
Organisms: Homo sapiens
Substrates and products: 4-methylumbelliferyl beta-D-galactoside + H2O -> 4-methylumbelliferone + beta-D-galactose; lactosyl ceramide + H2O -> ?
Expression: up-regulated (in human fibroblasts, the overexpression of plasma membrane associated sialidase Neu3 induces an about 2fold increase of beta-galactosidase expression and activity)
Localisation: plasma membrane
Source tissue: fibroblast; skin fibroblast cell line (overexpressing Neu3)

Terra, V.S.; Homer, K.A.; Rao, S.G.; Andrew, P.W.; Yesilkaya, H. Characterization of novel beta-galactosidase activity that contributes to glycoprotein degradation and virulence in Streptococcus pneumoniae (2010), Infect. Immun., 78, 348-357.
Organisms: Streptococcus pneumoniae
Protein: serotype 2 strain D39
Substrates and products: 4-nitrophenyl beta-D-galactopyranoside + H2O -> 4-nitrophenol + beta-D-galactose; the SPD0065 protein shows no activity towards 4-methylumbelliferyl-N-acetyl-alpha-D-glucosaminide, 4-methylumbeliferyl-alpha-D-glucopyranoside, 2-nitrophenyl-alpha-D-galactopyranoside, 4-nitrophenyl-alpha-D-glucoside 6-phosphate, 4-nitrophenyl-alpha-D-mannose 6-phosphate, 4-nitrophenyl-alpha-D-galactose 6-phosphate, and 4-nitrophenyl-beta-D-glucose 6-phosphate
KM: 0.91 mM for 4-nitrophenyl-beta-D-galactopyranoside (at pH 6.5)
Expression: up-regulated (the expression of SPD_0065 protein in cells grown in mucin-containing medium or tissues harvested from infected animals is significantly upregulated compared to that in pneumococci from glucose-containing medium)
Post-translational modification: glycoprotein
Molecular weight: 69000 Da (SDS-PAGE)
pH optimum: 6.5
Cloning: expressed in Escherichia coli BL21(DE3) cells
Purification: Imac resin column chromatography
Names used: SPD_0065 protein

Bilkay, I. Characterization of beta-galactosidase from Alternaria alternata on solid-state cultivation (2009), Ital. J. Food Sci., 21, 29-36.
Organisms: Alternaria alternata
Inhibitors (-): D-glucose does not have any inhibitory effect
pH optimum: 5
Temperature optimum: 50 °C
pH stability: 3-5 (relatively stable in at pH 3.0-5.0, activity is above 92% between pH 3.0 and 5.0)
Thermal stability: 20-50 °C (relatively stable between 20 and 50°C, the enzyme maintains 85% of its activity at 20-30°C and 70% at 50°C)

Wang, H.; Luo, H.; Bai, Y.; Wang, Y.; Yang, P.; Shi, P.; Zhang, W.; Fan, Y.; Yao, B. An acidophilic beta-galactosidase from Bispora sp. MEY-1 with high lactose hydrolytic activity under simulated gastric conditions (2009), J. Agric. Food Chem., 57, 5535-5541.
Organisms: Bispora sp.
Protein: BgalA (C7SLY9)
Natural substrates and products: lactose + H2O -> D-galactose + D-glucose + oligosaccharide (under simulated gastric conditions, BgalA has greater stability (about 100%) and hydrolysis ratio (more than 80%) toward milk lactose than the commercially available beta-galactosidase from Aspergillus oryzae (ATCC 20423); product: the main products of lactose hydrolysis by recombinant BgalA are 19.5% D-galactose, 72.5% D-glucose, and 8.0% oligosaccharide)
Substrates and products: 2-nitrophenyl beta-D-galactopyranoside + H2O -> 2-nitrophenol + beta-D-galactose
Metals and ions: Ca2+ (108.7% relative activity at 10 mM); Co2+ (109.1% relative activity at 10 mM); Cr3+ (115.0% relative activity at 2 mM); Cu2+ (110.1% relative activity at 10 mM); Fe3+ (104.4.4% relative activity at 10 mM); Hg2+ (110.4% relative activity at 2 mM); K+ (107.7% relative activity at 10 mM); Li+ (110.1% relative activity at 10 mM); not stimulated by Mg2+ and Mn2+; Na+ (105.3% relative activity at 2 mM); Ni2+ (103.4% relative activity at 2 mM); Pb2+ (105.6% relative activity at 2 mM); Zn2+ (105.2% relative activity at 10 mM)
Inhibitors (-): 2-mercaptoethanol (41.5% residual activity at 10 mM); EDTA (86.2% residual activity at 10 mM); Mn2+ (90.1% residual activity at 5 mM); SDS (7.2% residual activity at 5 mM)
KM: 0.31 mM for lactose (in glycine-HCl buffer (pH 1.5)); 5.22 mM for 2-nitrophenyl-beta-D-galactopyranoside (in glycine-HCl buffer (pH 1.5))
Post-translational modification: glycoprotein
Molecular weight: 110000 Da (calculated from amino acid sequence); 130000 Da (gel filtration)
pH optimum: 1.5
pH range: 0.5-8 (purified recombinant BgalA has measurable enzymatic activity over a pH range of 0.5 through 8.0 (measured at 37°C))
Temperature optimum: 60 °C
Temperature range: 37-80 °C (the enzyme retains more than 40% of maximum activity between 37 and 80°C)
pH stability: 0.5-12 (the enzyme retains more than 50% of its initial activity after incubation at pH 0.5 through 12.0 for 60 min)
Thermal stability: 60-70 °C (no activity is lost after incubation at 60°C for 60 min and more than 60% of the initial activity is retained after incubation at 70°C for 60 min, most of the enzymatic activity is lost within 2 min at 80°C)
Stability: the enzyme is strongly resistant to pepsin and trypsin digestion, after incubation in SGF at 37°C for 60 min recombinant BgalA retains almost all of its activity at the whole stomach stage with or without the presence of pepsin
Cloning: expressed in Pichia pastoris GS115 cells
Purification: Q sepharose column chromatography
Names used: BgalA; lactase